Organism: not recorded

## Reactions catalysed
C-9 Reduced nonaketamide <=> Nonaketamide monocyclic intermediate + 2 Water
7,9,12-Decaketide intermediate 2 <=> 7,9,12-Decaketide intermediate 3

Enzyme or complex: bifunctional cyclase/aromatase  (OxyK, oxyK, UniProt Q3S8Q5)